Pathway: 1-deoxy-D-xylulose 5-phosphate biosynthesis
Organism: Nitrobacter winogradskyi (strain ATCC 25391 / DSM 10237 / CIP 104748 / NCIMB 11846 / Nb-255)

Class: Metabolic intermediate biosynthesis

Sub-pathway: 1-deoxy-D-xylulose 5-phosphate from D-glyceraldehyde 3-phosphate and pyruvate
Step 1 of 1: 1-deoxy-D-xylulose-5-phosphate synthase, gene dxs (Nwi_0633), UniProt Q3SUZ1, EC 2.2.1.7
  D-glyceraldehyde 3-phosphate + pyruvate + H(+) = 1-deoxy-D-xylulose 5-phosphate + CO2 [RHEA:12605]
  Cofactors: Mg(2+), thiamine diphosphate
  Function: Catalyzes the acyloin condensation reaction between C atoms 2 and 3 of pyruvate and glyceraldehyde 3-phosphate to yield 1-deoxy-D-xylulose-5-phosphate (DXP).
  Evidence for the pathway: by sequence model
